MNXR103484: RE0922

Reaction: 3,3',5-triiodo-L-thyronine + UDP-alpha-D-glucuronate = UDP + 3,5,3'-triiodo-L-thyronine-beta-D-glucuronoside + H(+)
Mass and charge balanced.
Compounds:
- 3,3',5-triiodo-L-thyronine (MNXM1013; chebi:533015), C15H12I3NO4, charge 0, SMILES [NH3+][C@@H](CC1=CC(I)=C(OC2=CC=C(O)C(I)=C2)C(I)=C1)C(=O)[O-]
- UDP-alpha-D-glucuronate (MNXM1104890; chebi:58052), C15H19N2O18P2, charge -3, SMILES O=C1C=CN([C@@H]2O[C@H](COP(=O)([O-])OP(=O)([O-])O[C@H]3O[C@H](C(=O)[O-])[C@@H](O)[C@H](O)[C@H]3O)[C@@H](O)[C@H]2O)C(=O)N1
- UDP (MNXM1102128; chebi:58223), C9H11N2O12P2, charge -3, SMILES O=C1C=CN([C@@H]2O[C@H](COP(=O)([O-])OP(=O)([O-])[O-])[C@@H](O)[C@H]2O)C(=O)N1
- 3,5,3'-triiodo-L-thyronine-beta-D-glucuronoside (MNXM166093; biggM:CE2879), C21H19I3NO10, charge -1, SMILES N[C@H](CC1=CC(I)=C(OC2=CC(I)=C(OC3O[C@H](C(=O)O)[C@H](O)[C@H](O)[C@@H]3O)C=C2)C(I)=C1)C(=O)[O-]
- H(+) (MNXM1; mnx:PROTON), H, charge 1, SMILES [H+]

The same reaction in each source database:
- BiGG RE0922R (RE0922): H+ + UDP C9H11N2O12P2 + 3,5,3'-triiodo-L-thyronine-beta-D-glucuronoside = UDP-D-glucuronate + Triiodothyronine
- VMH RE0922C: UDP-D-glucuronate + 3,3,5-triiodo-L-thyronine => h + UDP + 3,5,3-triiodo-L-thyronine-beta-D-glucuronoside
- VMH RE0922R: UDP-D-glucuronate + 3,3,5-triiodo-L-thyronine => h + UDP + 3,5,3-triiodo-L-thyronine-beta-D-glucuronoside
